Curated chemical-gene interactions, Comparative Toxicogenomics Database
Organism: Homo sapiens

The compound results in increased expression of mRNA:
- CXCL10, IFIH1, IFIT3, IFNB1, MAVS, RSAD2, TRAF3 (PMID 25321315)
- BBC3, CDKN1A, DDB2, DDIT3, GADD45A, PPP1R15A (PMID 38311193)
- CCL2, CXCL8 (PMID 15139008)
- CLDN1, OCLN (PMID 25752684)

The compound results in decreased expression of protein:
- TLR7, TLR9 (PMID 22513098)
- CD40LG (PMID 28793932)
- CFLAR (PMID 16734620)
- MMP2 (PMID 34278709)

The compound results in increased expression of protein:
- ERN1, MAVS, RELA (PMID 25321315)
- SQSTM1 (PMID 29426000)

The compound affects the expression of mRNA:
- ALPL, DHCR7, HMGCR (PMID 28975700)

The compound results in increased phosphorylation of protein:
- IRF3, JUN (PMID 25321315)
- H2AX (PMID 38311193)

The compound results in increased activity of protein:
- BAX (PMID 12813466)
- CASP3 (PMID 16734620)

The compound results in decreased expression of mRNA:
- CFLAR (PMID 16734620)
- MMP2 (PMID 34278709)

The compound affects the localization of protein:
- CTSB (PMID 12813466)
- NFATC2 (PMID 28793932)

The compound results in increased cleavage of protein:
- CASP3 (PMID 12813466)

The compound results in decreased activity of protein:
- CYP2D6 (PMID 10848718)

The compound affects the expression of protein:
- NFATC1 (PMID 28793932)

The compound results in increased degradation of protein:
- NFKBIA (PMID 25321315)

Interactions in context:
- the compound affects the reaction [Simvastatin affects the expression of ALPL mRNA] (PMID 28975700)
- bafilomycin A1 inhibits the reaction [the compound results in increased activity of BAX protein] (PMID 12813466)
- the compound inhibits the reaction [beta-ionone results in decreased expression of BCL2 protein] (PMID 36843289)
- benzyloxycarbonylvalyl-alanyl-aspartyl fluoromethyl ketone inhibits the reaction [the compound results in increased cleavage of CASP3 protein] (PMID 12813466)
- FAS protein affects the reaction [the compound results in increased activity of CASP3 protein] (PMID 16734620)
- [the compound co-treated with Methotrexate co-treated with Sulfasalazine] results in decreased expression of CD14 mRNA (PMID 28863153)
- [the compound co-treated with Methotrexate co-treated with Sulfasalazine] results in decreased expression of CD19 mRNA (PMID 28863153)
- [the compound co-treated with Methotrexate co-treated with Sulfasalazine] results in decreased expression of CD27 mRNA (PMID 28863153)
- [the compound co-treated with Methotrexate co-treated with Sulfasalazine] results in decreased expression of CD38 mRNA (PMID 28863153)
- [the compound co-treated with Methotrexate co-treated with Sulfasalazine] results in decreased expression of CD3D mRNA (PMID 28863153)
- [the compound co-treated with Methotrexate co-treated with Sulfasalazine] results in decreased expression of CD74 mRNA (PMID 28863153)
- [the compound co-treated with Methotrexate co-treated with Sulfasalazine] results in decreased expression of CTLA4 mRNA (PMID 28863153)
- bafilomycin A1 inhibits the reaction [the compound affects the localization of CTSB protein] (PMID 12813466)
- [the compound co-treated with Methotrexate co-treated with Sulfasalazine] results in decreased expression of CXCL1 mRNA (PMID 28863153)
- the compound inhibits the reaction [CYP2D6 protein results in increased metabolism of Metoprolol] (PMID 10848718)
- the compound affects the reaction [Simvastatin affects the expression of DHCR7 mRNA] (PMID 28975700)
- Simvastatin affects the reaction [the compound affects the expression of HMGCR mRNA] (PMID 28975700)
- [the compound co-treated with Imiquimod] results in increased secretion of IL10 protein (PMID 31082466)
- [the compound co-treated with Methotrexate co-treated with Sulfasalazine] results in decreased expression of IL10RA mRNA (PMID 28863153)
- the compound inhibits the reaction [[IL1B protein results in increased expression of NOS2 protein] which results in increased chemical synthesis of Nitric Oxide] (PMID 16393772)
- [the compound co-treated with Imiquimod] results in increased secretion of IL6 protein (PMID 31082466)
- [the compound co-treated with ODN2006] results in increased secretion of IL6 protein (PMID 31082466)
- the compound inhibits the reaction [Lipopolysaccharides results in increased secretion of IL6 protein] (PMID 9002011)
- phenyl-N-tert-butylnitrone inhibits the reaction [the compound results in increased phosphorylation of IRF3 protein] (PMID 25321315)
- [the compound co-treated with Methotrexate co-treated with Sulfasalazine] results in decreased expression of IRF4 mRNA (PMID 28863153)
- [the compound co-treated with Methotrexate co-treated with Sulfasalazine] results in decreased expression of ITK mRNA (PMID 28863153)
- [the compound co-treated with Methotrexate co-treated with Sulfasalazine] results in decreased expression of JCHAIN mRNA (PMID 28863153)
- phenyl-N-tert-butylnitrone inhibits the reaction [the compound results in increased phosphorylation of JUN protein] (PMID 25321315)
- the compound binds to and results in decreased activity of KCNH2 protein (PMID 34058295)
- [the compound binds to and results in decreased activity of KCNH2 protein] which results in decreased export of Potassium (PMID 34058295)
- [the compound co-treated with Methotrexate co-treated with Sulfasalazine] results in decreased expression of LCK mRNA (PMID 28863153)
- phenyl-N-tert-butylnitrone inhibits the reaction [the compound results in increased expression of MAVS protein] (PMID 25321315)
- [the compound co-treated with Methotrexate co-treated with Sulfasalazine] results in decreased expression of MMP1 mRNA (PMID 28863153)
- Sirolimus inhibits the reaction [the compound results in decreased expression of MMP2 protein] (PMID 34278709)
- [the compound co-treated with Methotrexate co-treated with Sulfasalazine] results in decreased expression of MS4A1 mRNA (PMID 28863153)
- phenyl-N-tert-butylnitrone inhibits the reaction [the compound results in increased degradation of NFKBIA protein] (PMID 25321315)
- the compound inhibits the reaction [beta-ionone results in increased cleavage of PARP1 protein] (PMID 36843289)
- the compound binds to and results in decreased activity of PPT1 protein (PMID 30442709)
- [the compound co-treated with Methotrexate co-treated with Sulfasalazine] results in decreased expression of PRDM1 mRNA (PMID 28863153)
- [the compound co-treated with Methotrexate co-treated with Sulfasalazine] results in decreased expression of RASGRP1 mRNA (PMID 28863153)
- [the compound co-treated with Methotrexate co-treated with Sulfasalazine] results in decreased expression of SDC1 mRNA (PMID 28863153)
- the compound inhibits the reaction [Poly I-C results in increased expression of SERPINE1 mRNA] (PMID 30341573)
- the compound inhibits the reaction [Poly I-C results in increased expression of SERPINE1 protein] (PMID 30341573)
- [the compound co-treated with Methotrexate co-treated with Sulfasalazine] results in decreased expression of SLAMF7 mRNA (PMID 28863153)
- the compound inhibits the reaction [Metformin inhibits the reaction [Galactose results in increased expression of SQSTM1 protein]] (PMID 29426000)
- [the compound co-treated with Methotrexate co-treated with Sulfasalazine] results in decreased expression of TNF mRNA (PMID 28863153)
- the compound inhibits the reaction [Lipopolysaccharides results in increased secretion of TNF protein] (PMID 9002011)
- [the compound co-treated with Methotrexate co-treated with Sulfasalazine] results in decreased expression of TNFRSF17 mRNA (PMID 28863153)
- 2-morpholin-4-yl-6-thianthren-1-yl-pyran-4-one inhibits the reaction [the compound results in increased expression of TP53 protein] (PMID 38311193)
- [the compound co-treated with Acetylcysteine] results in decreased localization of TP53 protein (PMID 38311193)
- the compound inhibits the reaction [Metformin inhibits the reaction [Galactose results in increased expression of TXNIP protein]] (PMID 29426000)
- the compound inhibits the reaction [[Dexamethasone co-treated with beta-glycerophosphoric acid] results in increased expression of VCL protein] (PMID 28975700)
- [the compound co-treated with Methotrexate co-treated with Sulfasalazine] results in decreased expression of XBP1 mRNA (PMID 28863153)

Effects on cell and tissue processes:
- the compound affects 2-oxoglutarate metabolic process, in Retinal Pigment Epithelium, Cell Line (PMID 32721430)
- [the compound affects 2-oxoglutarate metabolic process] which results in decreased abundance of Ketoglutaric Acids, in Retinal Pigment Epithelium, Cell Line (PMID 32721430)
- the compound affects acetate metabolic process, in Retinal Pigment Epithelium, Cell Line (PMID 32721430)
- [the compound affects acetate metabolic process] which results in decreased abundance of ethyl acetate, in Retinal Pigment Epithelium, Cell Line (PMID 32721430)
- [the compound co-treated with Simvastatin] inhibits the reaction [[[Dexamethasone co-treated with beta-glycerophosphoric acid] results in increased osteoblast differentiation] which results in increased alkaline phosphatase activity], in Mesenchymal Stem Cells, Cells, Cultured (PMID 28975700)
- the compound inhibits the reaction [[[Dexamethasone co-treated with beta-glycerophosphoric acid] results in increased osteoblast differentiation] which results in increased alkaline phosphatase activity], in Mesenchymal Stem Cells, Cells, Cultured (PMID 28975700)
- benzyloxycarbonylvalyl-alanyl-aspartyl fluoromethyl ketone inhibits the reaction [the compound results in increased apoptotic process], in HeLa Cells (PMID 12813466)
- FAS protein affects the reaction [the compound results in increased apoptotic process], in Synovial Membrane, Cells, Cultured (PMID 16734620)
- the compound results in decreased apoptotic process, in Lymphocytes (PMID 11495297)
- the compound results in increased apoptotic process, in Synovial Membrane, Cells, Cultured (PMID 16734620)
- the compound results in increased apoptotic process, in HeLa Cells (PMID 12813466)
- the compound affects aspartate metabolic process, in Retinal Pigment Epithelium, Cell Line (PMID 32721430)
- [the compound affects aspartate metabolic process] which results in increased abundance of Aspartic Acid, in Retinal Pigment Epithelium, Cell Line (PMID 32721430)
- the compound inhibits the reaction [bisphenol A results in increased autophagy], in Spleen, B-Lymphocytes, Cell Line (PMID 37257343)
- the compound results in increased autophagy, in HeLa Cells (PMID 12813466)
- [the compound co-treated with Simvastatin] inhibits the reaction [[[Dexamethasone co-treated with beta-glycerophosphoric acid] results in increased osteoblast differentiation] which results in increased bone mineralization], in Mesenchymal Stem Cells, Cells, Cultured (PMID 28975700)
- the compound inhibits the reaction [[[Dexamethasone co-treated with beta-glycerophosphoric acid] results in increased osteoblast differentiation] which results in increased bone mineralization], in Mesenchymal Stem Cells, Cells, Cultured (PMID 28975700)
- the compound results in decreased cell population proliferation, in Retina, Epithelial Cells, Cell Line (PMID 25752684)
- the compound affects cellular ketone metabolic process, in Retinal Pigment Epithelium, Cell Line (PMID 32721430)
- [the compound affects cellular ketone metabolic process] which results in decreased abundance of 2-octanone, in Retinal Pigment Epithelium, Cell Line (PMID 32721430)
- the compound promotes the reaction [bisphenol A results in decreased cellular metabolic process], in Spleen, B-Lymphocytes, Cell Line (PMID 37257343)
- bafilomycin A1 inhibits the reaction [[the compound results in increased vesicle organization] which results in increased cytoplasmic vesicle], in HeLa Cells (PMID 12813466)
- bafilomycin A1 inhibits the reaction [[[the compound results in increased vesicle organization] which results in increased cytoplasmic vesicle] which results in increased uptake of monodansylcadaverine], in HeLa Cells (PMID 12813466)
- [the compound results in increased vesicle organization] which results in increased cytoplasmic vesicle, in HeLa Cells (PMID 12813466)
- [[the compound results in increased vesicle organization] which results in increased cytoplasmic vesicle] which results in increased uptake of monodansylcadaverine, in HeLa Cells (PMID 12813466)
- the compound results in increased DNA-binding transcription factor activity, RNA polymerase II-specific, in A549 Cells (PMID 25321315)
- the compound affects fatty acid metabolic process, in Retinal Pigment Epithelium, Cell Line (PMID 32721430)
- [the compound affects fatty acid metabolic process] which results in increased abundance of oleylamide, in Retinal Pigment Epithelium, Cell Line (PMID 32721430)
- the compound affects formate metabolic process, in Retinal Pigment Epithelium, Cell Line (PMID 32721430)
- [the compound affects formate metabolic process] which results in increased abundance of Diethyl Pyrocarbonate, in Retinal Pigment Epithelium, Cell Line (PMID 32721430)
- the compound inhibits the reaction [[[Lipopolysaccharides results in increased positive regulation of cytokine production involved in inflammatory response] which results in increased interleukin-6 production] which results in increased secretion of IL6 protein], in Leukocytes, Mononuclear (PMID 9002011)
- bafilomycin A1 inhibits the reaction [[[the compound affects maintenance of protein localization in organelle] which affects protein import into nucleus] which results in increased import of CTSB protein], in HeLa Cells (PMID 12813466)
- the compound affects maintenance of protein localization in organelle, in HeLa Cells, Lysosomes (PMID 12813466)
- [the compound affects maintenance of protein localization in organelle] which affects protein import into nucleus, in HeLa Cells (PMID 12813466)
- [[the compound affects maintenance of protein localization in organelle] which affects protein import into nucleus] which results in increased import of CTSB protein, in HeLa Cells (PMID 12813466)
- [the compound binds to and results in decreased activity of KCNH2 protein] which results in decreased membrane repolarization, in HEK293 Cells (PMID 34058295)
- benzyloxycarbonylvalyl-alanyl-aspartyl fluoromethyl ketone inhibits the reaction [the compound results in increased micronucleus organization], in Spleen, Leukocytes, Cell Line (PMID 38311193)
- the compound results in increased micronucleus organization, in Spleen, Leukocytes, Cell Line (PMID 38311193)
- bafilomycin A1 inhibits the reaction [the compound results in increased mitochondrial depolarization], in HeLa Cells, Mitochondrial Membranes (PMID 12813466)
- BCL2L1 protein inhibits the reaction [the compound results in increased mitochondrial depolarization], in HeLa Cells, Mitochondrial Membranes (PMID 12813466)
- BCL2 protein inhibits the reaction [the compound results in increased mitochondrial depolarization], in HeLa Cells, Mitochondrial Membranes (PMID 12813466)
- BCL2 protein inhibits the reaction [the compound results in increased mitochondrial depolarization], in Jurkat Cells, Mitochondrial Membranes (PMID 12813466)
- BCL2 protein inhibits the reaction [the compound results in increased mitochondrial depolarization], in B-Lymphocytes, Cell Line, Tumor, Mitochondrial Membranes (PMID 12813466)
- the compound results in increased mitochondrial depolarization, in HeLa Cells, Mitochondrial Membranes (PMID 12813466)
- the compound results in increased mitochondrial depolarization, in Jurkat Cells, Mitochondrial Membranes (PMID 12813466)
- the compound results in increased mitochondrial depolarization, in B-Lymphocytes, Cell Line, Tumor, Mitochondrial Membranes (PMID 12813466)
- the compound results in increased negative regulation of ATP biosynthetic process, in Spleen, Leukocytes, Cell Line (PMID 38311193)
- the compound results in increased negative regulation of cell cycle phase transition, in Spleen, Leukocytes, Cell Line (PMID 38311193)
- the compound results in increased negative regulation of cell migration, in Urinary Bladder, Cell Line, Tumor (PMID 34278709)
- the compound results in increased negative regulation of cell population proliferation, in Urinary Bladder, Cell Line, Tumor (PMID 34278709)
- Sirolimus inhibits the reaction [the compound results in increased negative regulation of cell population proliferation], in Urinary Bladder, Cell Line, Tumor (PMID 34278709)
- the compound results in increased negative regulation of mitochondrial membrane potential, in Spleen, Leukocytes, Cell Line (PMID 38311193)
- the compound inhibits the reaction [Ionomycin results in increased negative regulation of sequestering of calcium ion], in CD4-Positive T-Lymphocytes (PMID 28793932)
- [the compound co-treated with Simvastatin] inhibits the reaction [[Dexamethasone co-treated with beta-glycerophosphoric acid] results in increased osteoblast differentiation], in Mesenchymal Stem Cells, Cells, Cultured (PMID 28975700)
- the compound inhibits the reaction [[Dexamethasone co-treated with beta-glycerophosphoric acid] results in increased osteoblast differentiation], in Mesenchymal Stem Cells, Cells, Cultured (PMID 28975700)
- [the compound inhibits the reaction [[Dexamethasone co-treated with beta-glycerophosphoric acid] results in increased osteoblast differentiation]] which affects the expression of ACAT2 mRNA, in Mesenchymal Stem Cells, Cells, Cultured (PMID 28975700)
- [the compound inhibits the reaction [[Dexamethasone co-treated with beta-glycerophosphoric acid] results in increased osteoblast differentiation]] which affects the expression of CTNS mRNA, in Mesenchymal Stem Cells, Cells, Cultured (PMID 28975700)
- [the compound inhibits the reaction [[Dexamethasone co-treated with beta-glycerophosphoric acid] results in increased osteoblast differentiation]] which affects the expression of CTSK mRNA, in Mesenchymal Stem Cells, Cells, Cultured (PMID 28975700)
- [the compound inhibits the reaction [[Dexamethasone co-treated with beta-glycerophosphoric acid] results in increased osteoblast differentiation]] which affects the expression of DHCR7 mRNA, in Mesenchymal Stem Cells, Cells, Cultured (PMID 28975700)
- [the compound inhibits the reaction [[Dexamethasone co-treated with beta-glycerophosphoric acid] results in increased osteoblast differentiation]] which affects the expression of GPNMB mRNA, in Mesenchymal Stem Cells, Cells, Cultured (PMID 28975700)
- the compound inhibits the reaction [[[Dexamethasone co-treated with beta-glycerophosphoric acid] results in increased osteoblast differentiation] which results in increased expression of VCL protein], in Mesenchymal Stem Cells, Cells, Cultured (PMID 28975700)
- bafilomycin A1 inhibits the reaction [the compound results in increased phosphatidylserine exposure on apoptotic cell surface], in HeLa Cells (PMID 12813466)
- bafilomycin A1 inhibits the reaction [the compound results in increased phosphatidylserine exposure on apoptotic cell surface], in HeLa Cells, Cell Membrane (PMID 12813466)
- the compound results in increased phosphatidylserine exposure on apoptotic cell surface, in HeLa Cells, Cell Membrane (PMID 12813466)
- the compound results in increased positive regulation of apoptotic process, in Spleen, Leukocytes, Cell Line (PMID 38311193)
- [the compound co-treated with ODN2006] results in increased positive regulation of cell population proliferation, in Placenta (PMID 31082466)
- the compound inhibits the reaction [[[Lipopolysaccharides results in increased positive regulation of cytokine production involved in inflammatory response] which results in increased positive regulation of tumor necrosis factor production] which results in increased secretion of TNF protein], in Leukocytes, Mononuclear (PMID 9002011)
- the compound results in increased positive regulation of lysosomal membrane permeability, in HeLa Cells (PMID 12813466)
- bafilomycin A1 inhibits the reaction [the compound results in increased positive regulation of membrane permeability], in HeLa Cells, Cell Membrane (PMID 12813466)
- BCL2L1 protein inhibits the reaction [the compound results in increased positive regulation of membrane permeability], in HeLa Cells, Cell Membrane (PMID 12813466)
- BCL2 protein inhibits the reaction [the compound results in increased positive regulation of membrane permeability], in HeLa Cells, Cell Membrane (PMID 12813466)
- BCL2 protein inhibits the reaction [the compound results in increased positive regulation of membrane permeability], in Jurkat Cells, Cell Membrane (PMID 12813466)
- BCL2 protein inhibits the reaction [the compound results in increased positive regulation of membrane permeability], in B-Lymphocytes, Cell Line, Tumor, Cell Membrane (PMID 12813466)
- the compound results in increased positive regulation of membrane permeability, in HeLa Cells, Cell Membrane (PMID 12813466)
- the compound results in increased positive regulation of membrane permeability, in Jurkat Cells, Cell Membrane (PMID 12813466)
- the compound results in increased positive regulation of membrane permeability, in B-Lymphocytes, Cell Line, Tumor, Cell Membrane (PMID 12813466)
- the compound results in increased positive regulation of NF-kappaB transcription factor activity, in A549 Cells (PMID 25321315)
- the compound results in increased positive regulation of protein import into nucleus, in A549 Cells (PMID 25321315)
- [the compound results in increased positive regulation of protein import into nucleus] which affects the localization of IRF3 protein, in A549 Cells (PMID 25321315)
- [the compound results in increased positive regulation of protein import into nucleus] which affects the localization of RELA protein, in A549 Cells (PMID 25321315)
- MAVS protein promotes the reaction [the compound results in increased positive regulation of protein import into nucleus], in A549 Cells (PMID 25321315)
- MAVS protein promotes the reaction [[the compound results in increased positive regulation of protein import into nucleus] which affects the localization of IRF3 protein], in A549 Cells (PMID 25321315)
- MAVS protein promotes the reaction [[the compound results in increased positive regulation of protein import into nucleus] which affects the localization of RELA protein], in A549 Cells (PMID 25321315)
- the compound results in increased positive regulation of reactive oxygen species biosynthetic process, in A549 Cells (PMID 25321315)
- phenyl-N-tert-butylnitrone inhibits the reaction [the compound results in increased positive regulation of reactive oxygen species biosynthetic process], in A549 Cells (PMID 25321315)
- the compound results in increased positive regulation of superoxide anion generation, in Spleen, Leukocytes, Cell Line, Mitochondria (PMID 38311193)
- the compound results in decreased positive stranded viral RNA replication, in HEK293 Cells (PMID 25321315)
- the compound promotes the reaction [bisphenol A results in increased protein lipidation], in Spleen, B-Lymphocytes, Cell Line (PMID 37257343)
- the compound results in increased protein lipidation, in Spleen, B-Lymphocytes, Cell Line (PMID 37257343)
- the compound inhibits the reaction [Metformin inhibits the reaction [Galactose results in increased protein lipidation involved in autophagosome assembly]], in Lens, Crystalline, Epithelium, Cell Line (PMID 29426000)
- the compound results in increased release of cytochrome c from mitochondria, in HeLa Cells, Mitochondria (PMID 12813466)
- the compound inhibits the reaction [Metformin inhibits the reaction [Galactose results in increased stress-induced premature senescence]], in Lens, Crystalline, Epithelium, Cell Line (PMID 29426000)
- the compound inhibits the reaction [Sirolimus inhibits the reaction [Galactose results in increased stress-induced premature senescence]], in Lens, Crystalline, Epithelium, Cell Line (PMID 29426000)
- the compound results in increased suppression of viral release by host, in HEK293 Cells (PMID 25321315)
- the compound results in increased suppression of viral release by host, in A549 Cells (PMID 25321315)
- the compound inhibits the reaction [Ionomycin results in increased T cell activation], in CD4-Positive T-Lymphocytes (PMID 28793932)
- the compound results in increased tissue regeneration, in Trophoblasts (PMID 31082466)
- the compound results in increased vesicle organization, in HeLa Cells (PMID 12813466)
- amlexanox inhibits the reaction [the compound results in decreased viral gene expression], in A549 Cells (PMID 25321315)
- BX795 inhibits the reaction [the compound results in decreased viral gene expression], in A549 Cells (PMID 25321315)
- the compound results in decreased viral gene expression, in HEK293 Cells (PMID 25321315)
- the compound results in decreased viral gene expression, in A549 Cells (PMID 25321315)
- the compound results in decreased viral gene expression, in Skin, Fibroblasts, Cells, Cultured (PMID 25321315)
- MAVS protein promotes the reaction [the compound results in decreased viral gene expression], in A549 Cells (PMID 25321315)
- phenyl-N-tert-butylnitrone inhibits the reaction [the compound results in decreased viral gene expression], in A549 Cells (PMID 25321315)
- [the compound co-treated with Azithromycin] results in decreased viral life cycle, in Nasopharynx (PMID 32205204)

Compound: Hydroxychloroquine (MeSH D006886)
